Pyrroline-5-carboxylate reductase (PROC1, UniProt P54904)

Organism: Arabidopsis thaliana
EC: 1.5.1.2

Reactions catalysed
1-Pyrroline-5-carboxylic acid + 2 Hydrogen Ion + NADPH => NADP + L-Proline

Regulation
L-Proline inhibits (-) Pyrroline-5-carboxylate reductase